Reaction: S-Adenosyl-L-methionine + 3-Butylmalate <-> Unknown + S-Adenosyl-L-homocysteine (SABIO-RK)
MetaNetX Reaction: MNXR172903

Saccharomyces cerevisiae: trans-aconitate 3-methyltransferase (EC 2.1.1.145).
  S-Adenosyl-L-methionine + 3-Butylmalate => S-Adenosyl-L-homocysteine + Unknown; rate law Michaelis-Menten; recombinant; pH 7, 30 °C; concentration(S-Adenosyl-L-methionine) 1e-05 M, concentration(3-Butylmalate) 0 to 0.001 M, Vmax 6.733e-07 mol s^-1 g^-1, Km(3-Butylmalate) 4.5e-05 M, Vmax/Km(3-Butylmalate) 0.01497 l g^-1 s^-1, concentration(unknown compound) 0.0008 mg/ml
Also curated for: Saccharomyces cerevisiae EC 2.1.1.145 trans-aconitate 3-methyltransferase (PMID 15147181).